Glycerophospholipid Metabolism in Lactiplantibacillus plantarum
Subsystem of Ankrah2021 - Genome scale metabolic model of Drosophila gut microbe Lactobacillus plantarum (BioModels MODEL2002040006), a genome-scale metabolic model of Lactiplantibacillus plantarum. It holds 1 reaction and 2 genes.

1. Cyclopropane fatty acid synthase n180, EC 2.1.1.79
   cis-Octadec-2-enoyl-[acyl-carrier-protein] + S-Adenosyl-L-methionine → S-Adenosyl-L-homocysteine + cyclopropanoyl octadecanoyl-[acyl-carrier protein] + H+  (cytoplasm)
   Genes: LpDm1_2505 or LpDm1_2818